PRKAB2 (protein kinase, AMP-activated, beta 2 non-catalytic subunit)
Signalling relations curated in SPIKE. Organism: Homo sapiens.

Member of: AMPK (complex); AMPK heterotrimer (inactive) (complex)
Interacts with: PRKAA1 (Y2H) [PMID 17145710]; PRKAB1 (Y2H) [PMID 17145710, 17353931]